Rubidium
Rattus norvegicus, Comparative Toxicogenomics Database, MeSH D012413

Interactions in context:
- [KCNJ8 protein binds to ABCC8 protein] which results in increased export of Rubidium (PMID 28842488)
- [KCNJ8 protein binds to ABCC9 protein] which results in increased export of Rubidium (PMID 28842488)
- 2-(2-amino-3-methoxyphenyl)-4H-1-benzopyran-4-one inhibits the reaction [Phenylephrine promotes the reaction [SLC12A2 protein results in increased uptake of Rubidium]] (PMID 14630635)
- Bumetanide inhibits the reaction [SLC12A2 protein results in increased uptake of Rubidium] (PMID 14630635)
- [calyculin A results in increased phosphorylation of SLC12A2 protein] inhibits the reaction [Bumetanide inhibits the reaction [SLC12A2 protein results in increased uptake of Rubidium]] (PMID 14630635)
- Phenylephrine promotes the reaction [SLC12A2 protein results in increased uptake of Rubidium] (PMID 14630635)

Effects on cell and tissue processes:
- KCNJ8 protein mutant form promotes the reaction [[[Oligomycins co-treated with Deoxyglucose] results in increased positive regulation of inward rectifier potassium channel activity] which results in increased export of Rubidium], in COS Cells (PMID 28842488)
- KCNJ8 protein mutant form promotes the reaction [[Pinacidil results in increased positive regulation of inward rectifier potassium channel activity] which results in increased export of Rubidium], in COS Cells (PMID 28842488)
- [KCNJ8 protein mutant form results in increased positive regulation of inward rectifier potassium channel activity] which results in increased export of Rubidium, in COS Cells (PMID 28842488)
- [[Oligomycins co-treated with Deoxyglucose] results in increased positive regulation of inward rectifier potassium channel activity] which results in increased export of Rubidium, in COS Cells (PMID 28842488)
- [Pinacidil results in increased positive regulation of inward rectifier potassium channel activity] which results in increased export of Rubidium, in COS Cells (PMID 28842488)
